berkeleylactone J derivative biosynthetic gene cluster (FunBGCs FBGC00766)

Organism: Penicillium expansum CMP-1
Core enzymes: HR-PKS

Genes, in cluster order
- pemlA (PEX1_074900; KGO73653.1): polyketide synthase PemlA
- pemlB (PEX1_074910; KGO73654.1): thioesterase PemlB
- pemlC (PEX1_074920; KGO73655.1): short-chain dehydrogenase/reductase PemlC
- pemlD (PEX1_074930; KGO73656.1): FAD-linked oxidoreductase PemlD
- pemlE (PEX1_074940; KGO73657.1): cytochrome P450 monooxygenase PemlE
- pemlF (PEX1_074950; KGO73658.1): acetyltransferase PemlF

References: PMID 39415106, doi:10.1021/acs.orglett.4c03588